Organism: Plasmodium berghei (strain Anka)

Sub-pathway: (S)-lactate from pyruvate
Step 1 of 1: L-lactate dehydrogenase, gene LDH, UniProt Q7SI97, EC 1.1.1.27
  (S)-lactate + NAD(+) = pyruvate + NADH + H(+) [RHEA:23444] PMID:12967707

Pathway: pyruvate fermentation to lactate (fermentation) in Plasmodium berghei (strain Anka).
